CDP-ribitol (cpd00584) in ModelSEED biochemistry

formula C14H23N3O15P2, charge -2, mass 535.0; SMILES Nc1ccn([C@@H]2O[C@H](COP(=O)([O-])OP(=O)([O-])OC[C@@H](O)[C@@H](O)[C@@H](O)CO)[C@@H](O)[C@H]2O)c(=O)n1; InChIKey DPJKHFICSGCNIR-HRENORGGSA-L

Synonyms: CDP 5-ester with D-ribitol; CDP-L-ribitol

KEGG C00789; MetaCyc CPD-1111; ChEBI 57608

Formed in:
- CTP + H+ + Ribitol 5-phosphate <=> PPi + CDP-ribitol (rxn02089, EC 2.7.7.40)
- CMP => CDP-ribitol (rxn06583, EC 2.7.8.14)
Consumed in:
- CDP-ribitol <=> CMP + (Rib-ol)1(*)2(P)1 (rxn39665)
- CDP-ribitol + 4-O-[(2R)-glycerophospho]2-N-acetyl-beta-D-mannosaminyl-(1->4)-N-acetyl-alpha-D-glucosaminyl-diphospho-ditrans,octacis-undecaprenol <=> CMP + H+ + CPD-19303 (rxn40523, EC 2.7.8.14)
- CDP-ribitol + Rbo5P-bGalNAc-13-bGlucNAc-14-Man6P-R <=> CMP + H+ + Rbo5P-Rbo5P-GalNAc-GlucNAc-Man6P-R (rxn41335)
- CDP-ribitol + prenyl-P-P-GlcNAc-ManNAc-P-Gro <=> CMP + H+ + 4-O-[1-D-ribitylphospho-(2R)-1-glycerophospho]-N-acetyl-beta-D-mannosaminyl-(1->4)-N-acetyl-alpha-D-glucosaminyl-diphospho-ditrans,octacis-undecaprenol (rxn41473, EC 2.7.8.46)
- CDP-ribitol + 4-O-[1-D-ribitylphospho-(2R)-1-glycerophospho]-N-acetyl-beta-D-mannosaminyl-(1->4)-N-acetyl-alpha-D-glucosaminyl-diphospho-ditrans,octacis-undecaprenol <=> CMP + H+ + CPD-19308 (rxn43572, EC 2.7.8.47)
- CDP-ribitol + Glc-AATGal-PP-undecaprenol <=> CMP + H+ + (Rib-ol)-P-Glc-AATGal-PP-undecaprenol (rxn43813)
- CDP-ribitol + 4-O-[(2R)-glycerophospho]2-N-acetyl-beta-D-mannosaminyl-(1->4)-N-acetyl-alpha-D-glucosaminyl-diphospho-ditrans,octacis-undecaprenol <=> CMP + H+ + 4-O-(D-ribitylphospho)-di[(2R)-1-glycerophospho]-N-acetyl-beta-D-mannosaminyl-(1->4)-N-acetyl-alpha-D-glucosaminyl-diphospho-ditrans,octacis-undecaprenol (rxn45057)
- 2 CDP-ribitol + 4-O-(D-ribitylphospho)-di[(2R)-1-glycerophospho]-N-acetyl-beta-D-mannosaminyl-(1->4)-N-acetyl-alpha-D-glucosaminyl-diphospho-ditrans,octacis-undecaprenol <=> 2 CMP + 2 H+ + CPD-19303 (rxn45704)
- CDP-ribitol + bGalNAc-13-bGlucNAc-14-Man6P-R <=> CMP + H+ (rxn46974)
- CDP-ribitol + 4-O-[di(2R)-glycerylphospho]-N-acetyl-beta-D-mannosaminyl-(1->4)-N-acetyl-alpha-D-glucosaminyl di-trans,octa-cis-undecaprenyl diphosphate <=> CMP + H+ + 4-O-[(D-ribitylphospho)(n)-di{(2R)-glycerylphospho}]-N-acetyl-beta-D-mannosaminyl-(1->4)-N-acetyl-alpha-D-glucosaminyl di-trans,octa-cis-undecaprenyl diphosphate (rxn48828)
- CDP-ribitol + 3-O-[beta-D-GalNAc-(1->3)-beta-D-GlcNAc-(1->4)-(O-6-P-alpha-D-Man)]-Thr-[protein] <=> CMP + H+ + 3-O-[Rib-ol-P-3-beta-D-GalNAc-(1->3)-beta-D-GlcNAc-(1->4)-(O-6-P-alpha-D-Man)]-Thr-[protein] (rxn50519)
- CDP-ribitol + 3-O-[Rib-ol-P-3-beta-D-GalNAc-(1->3)-beta-D-GlcNAc-(1->4)-(O-6-P-alpha-D-Man)]-Thr-[protein] <=> CMP + H+ + 3-O-[Rib-ol-P-Rib-ol-P-3-beta-D-GalNAc-(1->3)-beta-D-GlcNAc-(1->4)-(O-6-P-alpha-D-Man)]-Thr-[protein] (rxn51080)
- CDP-ribitol + 4-O-[1-D-ribitylphospho-(2R)-1-glycerylphospho]-N-acetyl-beta-D-mannosaminyl-(1->4)-N-acetyl-alpha-D-glucosaminyl di-trans,octa-cis-undecaprenyl diphosphate <=> CMP + H+ + 4-O-[(D-ribitylphospho)(n)-D-ribitylphospho-(2R)-glycerylphospho]-N-acetyl-beta-D-mannosaminyl-(1->4)-N-acetyl-alpha-D-glucosaminyl di-trans,octa-cis-undecaprenyl diphosphate (rxn51957)
- CDP-ribitol + 4-O-[(2R)-glycerylphospho]-N-acetyl-beta-D-mannosaminyl-(1->4)-N-acetyl-alpha-D-glucosaminyl di-trans,octa-cis-undecaprenyl diphosphate <=> CMP + H+ + 4-O-[1-D-ribitylphospho-(2R)-1-glycerylphospho]-N-acetyl-beta-D-mannosaminyl-(1->4)-N-acetyl-alpha-D-glucosaminyl di-trans,octa-cis-undecaprenyl diphosphate (rxn53041)
- CDP-ribitol + alpha-D-Gal-(1->3)-alpha-L-FucNAm-(1->3)-alpha-D-GlcNAc-PP-undecaprenol <=> CMP + H+ + D-Rib-ol-5P-(O->6)-alpha-D-Gal-(1->3)-alpha-L-FucNAm-(1->3)-alpha-D-GlcNAc-PP-Und (rxn57301)
- CDP-ribitol + 4-O-(D-ribitylphospho)-di[(2R)-1-glycerophospho]-N-acetyl-beta-D-mannosaminyl-(1->4)-N-acetyl-alpha-D-glucosaminyl-diphospho-ditrans,octacis-undecaprenol <=> CMP + H+ + CPD-19303 (rxn60308)